Methyltestosterone
Rodentia, Comparative Toxicogenomics Database, MeSH D008777

Effects on cell and tissue processes:
- Methyltestosterone results in increased positive regulation of intracellular estrogen receptor signaling pathway, in Uterus (PMID 30192161)
